Organism: Salmonella newport (strain SL254)

Sub-pathway: pyridoxine 5'-phosphate from D-erythrose 4-phosphate
Step 1 of 5: D-erythrose-4-phosphate dehydrogenase, gene epd (SNSL254_A3310), UniProt B4T5H2, EC 1.2.1.72
  D-erythrose 4-phosphate + NAD(+) + H2O = 4-phospho-D-erythronate + NADH + 2 H(+) [RHEA:12056]
  Location: Cytoplasm
  Function: Catalyzes the NAD-dependent conversion of D-erythrose 4-phosphate to 4-phosphoerythronate.
  Evidence for the pathway: by sequence model
Step 2 of 5: Erythronate-4-phosphate dehydrogenase, gene pdxB (SNSL254_A2558), UniProt B4SZP2, EC 1.1.1.290
  4-phospho-D-erythronate + NAD(+) = (R)-3-hydroxy-2-oxo-4-phosphooxybutanoate + NADH + H(+) [RHEA:18829]
  Location: Cytoplasm
  Function: Catalyzes the oxidation of erythronate-4-phosphate to 3-hydroxy-2-oxo-4-phosphonooxybutanoate.
  Evidence for the pathway: by sequence model
Step 3 of 5: Phosphoserine aminotransferase, gene serC (SNSL254_A1010), UniProt B4T141, EC 2.6.1.52
  O-phospho-L-serine + 2-oxoglutarate = 3-phosphooxypyruvate + L-glutamate [RHEA:14329]
  4-(phosphooxy)-L-threonine + 2-oxoglutarate = (R)-3-hydroxy-2-oxo-4-phosphooxybutanoate + L-glutamate [RHEA:16573]
  Cofactors: pyridoxal 5'-phosphate
  Location: Cytoplasm
  Function: Catalyzes the reversible conversion of 3-phosphohydroxypyruvate to phosphoserine and of 3-hydroxy-2-oxo-4-phosphonooxybutanoate to phosphohydroxythreonine.
  Evidence for the pathway: by sequence model

Pathway: pyridoxine 5'-phosphate biosynthesis (cofactor biosynthesis) in Salmonella newport (strain SL254).
